Cocaine
KEGG drug group DG00808

## Class
Neuropsychiatric agent
DG02030  Anesthetics
DG01675  Local anesthetic
DG01674  Esterified local anesthetic

## Members
D00110  Cocaine (USP)
D02182  Cocaine hydrochloride (JP19/USP)  <US>

## Comment
ATC code: N01BC01 R02AD03 S01HA01 S02DA02
